Reaction: 8-Bromo-AMP + 4 H(+) + 2 phosphate = 8-Bromoadenosine 5'-triphosphate + 2 H2O
Mass and charge balanced.
Compounds:
- 8-Bromo-AMP (MNXM1133048; sabiorkM:31729), C10H13BrN5O7P, charge 0, SMILES NC1=C2N=C(Br)N([C@@H]3O[C@H](COP(=O)(O)O)[C@@H](O)[C@H]3O)C2=NC=N1
- H(+) (MNXM1; mnx:PROTON), H, charge 1, SMILES [H+]
- phosphate (MNXM9; chebi:43474), HO4P, charge -2, SMILES [H]OP(=O)([O-])[O-]
- 8-Bromoadenosine 5'-triphosphate (MNXM166698; sabiorkM:23794), C10H15BrN5O13P3, charge 0, SMILES N=C1N=C2C(=CN1)N=C(Br)N2[C@@H]1O[C@H](COP(=O)(O)OP(=O)(O)OP(=O)(O)O)[C@@H](O)[C@H]1O
- H2O (WATER; mnx:WATER), H2O, charge 0, SMILES [H]O[H]

The same reaction in each source database:
- SABIO-RK: 2 H2O + 8-Bromoadenosine 5'-triphosphate = 2 Phosphate + 8-Bromo-AMP

Names: apyrase
EC numbers: 3.6.1.5 (apyrase)
Source identifiers: SABIO-RK 15595
MetaNetX MNXR195016
